Phenylalanyl-tRNA synthetase complex
Organism: Saccharomyces cerevisiae S288C
Complex Portal accession: CPX-1738
Also called: Phenylalanyl-tRNA synthetase, cytoplasmic; Phenylalanine--tRNA ligase; Phenylalanine-tRNA ligase complex; SYFA-SYFB complex
Assembly: Heterotetramer

Catalyses the esterificaion of phenylalanine to its cognate tRNA with the concomitant hydrolysis of ATP. The activated amino acid is transferred to the 2-OH group of a phenylalanine-accepting tRNA.

Properties: The N-terminal domain of each beta subunit (residues l-172) contains the major tRNA-Phe binding sites.

Gene Ontology: tRNA binding (GO:0000049); phenylalanine-tRNA ligase activity (GO:0004826); ATP binding (GO:0005524); phenylalanyl-tRNA aminoacylation (GO:0006432); phenylalanine-tRNA ligase complex (GO:0009328)

Components:
- FRS1 (Phenylalanine--tRNA ligase beta subunit, UniProt P15624), 2 copies
- FRS2 (Phenylalanine--tRNA ligase alpha subunit, UniProt P15625), 2 copies

EC: 6.1.1.20
Rhea reactions: RHEA:19413
Evidence: physical interaction evidence used in manual assertion (ECO:0000353); intact:EBI-809760